ZNF501: pathway-derived functional interactions
Reactome functional interaction network. Organism: Homo sapiens.

ZNF501 is acted on by [expression control] ZNF274.